Pathway figure: TLR7 Activation of Macrophages by Imiquimod Inhibits HIV Infection through Modulation of Viral Entry Cellular Factors
Paper: TLR7 Activation of Macrophages by Imiquimod Inhibits HIV Infection through Modulation of Viral Entry Cellular Factors. Feng-Zhen Meng, et al. Biology (Basel). 2021 Jul;10(7):661. PMC8301371, F8
Candidate Homo sapiens genes, from OCR of the figure and alias matching: MYD88, TLR7, TRAF2, STAT3, JAK1, TYK2, CD4, CCR5

Caption: Schematic diagram of mechanisms for imiquimod-mediated HIV inhibition in macrophages. Through the activation of the NF-κB signaling pathway by binding to TLR7, imiquimod induces CC chemokines (MIP-1α, MIP-1β, and RANTES), TNF-α, IL-6, IL-1β, IL-8, and IL-10. As the natural ligands for HIV entry co-receptor CCR5, the CC chemokines can inhibit HIV entry into macrophages. Through binding to TNF receptor 2 (TNFR2), TNF-α inhibits the CD4 and CCR5 expression. In addition, TNF-α can induce the CC chemokines through binding to TNFR2 and activating the NF-κB signaling pathway. These combined activities result in the blocking of HIV entry into macrophages by imiquimod. As a potent anti-inflammatory cytokine, IL-10 can counteract the adverse effect of the pro-inflammatory cytokines on HIV infection and inhibit HIV replication. Therefore, it is likely that imiquimod-induced IL-10 compromises the stimulatory effects of the pro-inflammatory cytokines (TNF-α, IL-6, IL-1β, and IL-8) on HIV infection/replication in macrophages.
